A lipid-related gene of Danio rerio (LIPID MAPS Proteome Database).

GO function: steroid binding (IDA); steroid hormone receptor activity (IBA)
GO process: response to steroid hormone (IDA); signal transduction (IDA); steroid hormone mediated signaling pathway (IBA)
GO component: integral component of membrane (IEA); plasma membrane (IDA)
Domains: AdipoR/Haemolysin-III-related

This is paqr8, progestin and adipoQ receptor family member VIII (Danio rerio).